Demonstrate the overview of ethylene biosynthesis and role of ACC deaminase-producing bacteria in the stress condiction
Plant Growth Promotion Under Water: Decrease of Waterlogging-Induced ACC and Ethylene Levels by ACC Deaminase-Producing Bacteria. Sajid Ali, et al. Front Microbiol. 2018;9:1096. PMC5981179, F1

Demonstrate the overview of ethylene biosynthesis and role of ACC deaminase-producing bacteria in the stress condiction. The enzyme SAM-synthetase (SAMS) convert amino acid methionine to S-adenosyl-L-methionine (SAM). Then ACC synthase (ACS) convert SAM into ACC, in this reaction 5′methylthioadenosine (MTA) is also produced, which is recycled back to methionine, this multi-step pathway is also known as the Yang cycle. ACC oxidase convert ACC to ethylene in the presence of oxygen. Besides, ACC can be conjugated to M-ACC, JA-ACC, G-ACC by the action of their respective enzymes. Plant response to waterlogged condition and produce excess amount of ACC. ACC deaminase–producing bacteria catabolize the exuded ACC into ammonia and alpha-ketobutyrate and mitigate the adverse effects of waterlogging stress on the plant.
